A mathematical model


Rules and equations
- 0 = P12 - P13 - F13 * R12
- 0 = P13 - P22 - F21 * R21
- 0 = P13 - P32 - F31 * R31
- 0 = F13 - (F31 + F21)
- F32 = F31 - F33
- F33 = (P32 - P33) / R32
- d(V3)/dt = F32
- Finlet = (Pinlet - P12) / R11
- P12 = (V1 - V1_0) / Com1
- F12 = Finlet - F13
- d(V1)/dt = F12
- P22 = (V2 - V2_0) / Com2
- F22 = F21 - F23
- F23 = (P22 - P23) / R22
- d(V2)/dt = F22
- P32 = (V3 - V3_0) / Com3

Parameters
V2_0 = 0 ml; Pinlet mmHg; F21 ml/sec; V1_0 = 0 ml; P13 mmHg; R32 = 0.045 mmHg*sec/ml; R31 = 0.045 mmHg*sec/ml; F13 ml/sec; V3 ml; V2 ml; V1 ml; Com3 = 5 ml/mmHg
P33 = 0 mmHg; Com2 = 5 ml/mmHg; Com1 = 5 ml/mmHg; R22 = 0.045 mmHg*sec/ml; R21 = 0.045 mmHg*sec/ml; F31 ml/sec; P23 = 0 mmHg; V3_0 = 0 ml; R12 = 0.045 mmHg*sec/ml; R11 = 0.045 mmHg*sec/ml

Initial assignments
- V3 = V3_0
- V1 = V1_0
- V2 = V2_0

This is Compliant_bifurcating_bronchiole_0 (Physiome JSim model).



MODEL NUMBER: 0123 MODEL NAME: Compliant_bifurcating_bronchiole SHORT DESCRIPTION: This model represents a bifurcating compliant bronchiole that could be used as a building block for constructing a network of bronchi. ************************************************************************************ C O M P L I A N T B I F U R C A T I N G B R O N C H I O L E ************************************************************************************
************************************************************************************ SCHEMATIC:
F31 R31 P32 R32 F33 |------/\/\/\/\----o----/\/\/\/\---------o P33 | | | --- Com3 | --- V3 | F32 | | ----- | --- Finlet R11 P12 R12 F13 | - -------/\/\/\/\----o----/\/\/\/\-----o P13 Pinlet | | | | | | | | --- Com1 | --- V1 | | | F21 R21 P22 R22 F23 |F12 |------/\/\/\/\----o----/\/\/\/\---------o P23 ----- | --- --- Com2 - --- V2 F22 | ----- --- -
LEGEND:
|| || or ----- = Compliance || -----
o = Junction < or > = flow ----- = Ground ---
DETAILED DESCRIPTION: This model represents a bifurcating compliant bronchiole that could be used as a building block for constructing a network of bronchi. The resistance offered by bronchial wall to the flow of air is represented by the resistor in the electrical circuit.The compliance of the bronchiole is represented by the capacitor. All the three bronchi have separate compliances which are represented by three individual capacitors. The difference between this model the compliant bifurcating airway model is the absence of an inductor in the electrical circuit. In bronchi, diffusion dominates conductance whereas in airway, conductance dominates as the driving force and hence the presence of the inductance which represent the inertial effect.
SHORTCOMINGS/GENERAL COMMENTS: - Specific inadequacies or next level steps
KEY WORDS: Bronchiole, Bronchiolus,Compliant bronchiole, Compliant bronchiolus, Bifurcating bronchiole, Respiratory system, respiratory mechanics, airway
REFERENCES: K. R. Lutchen and G. M. Saidel, "Estimation of mechanical parameters in multicompartment models applied to normal and obstructed lungs during tidal breathing", IEEE Trans. Biomed. Eng., vol. BME-33, no. 9, pp. 878-887, Sept. 1986.
Fung Y.C: Biomechanics (Text Book)
REVISION HISTORY: Original Author : S Kabilan Date: 06/11/08 Revised by : BEJ Date: 10/19/09 Revision: 1) Update format of comments
This software was developed with support from NIH grant HL073598. Please cite this grant in any publication for which this software is used and send one reprint to the address given above.
-